Relations of Homo sapiens LINC00449 in Comparative Toxicogenomics Database, through Pathway Commons

LINC00449 is affected by sodium arsenite [PMID 34032870].